Caption: Main metabolic pathway of sennosides by human gastrointestinal microbiota.
Paper: Evaluation of the Amounts of Sennosides A and B in Rhubarb-containing Kampo Medicines to Create a Ranking of Kampo Medicines for Appropriate Selection of Laxatives. Kakuyou Ogawa, et al. J Anus Rectum Colon. 2021;5(3):229-236. PMC8321582, F1
Pathway figure: Evaluation of the Amounts of Sennosides A and B in Rhubarb-containing Kampo Medicines to Create a Ranking of Kampo Medicines for Appropriate Selection of Laxatives
